Bpi
Organism: Mus musculus
Protein name: Bactericidal permeability-increasing protein

Receptors in cell-cell communication lists:
Gpc4 (Glypican-4): listed by ConnectomeDB2025; inferred from the human pair; PMID 18055828
Slamf9 (SLAM family member 9): listed by LIANA mouse consensus